Compound: 4-O-Methyl-D-glucuronic acid
KEGG compound C22374

Properties:
* Formula: C7H12O7
* Exact mass: 208.0583
* Mol weight: 208.17

Reactions:
* 4-O-Methyl-D-glucopyranuronate ester + H2O <=> 4-O-Methyl-D-glucuronic acid + Alcohol (R12748, EC 3.1.1.117)

Cross-references:
* CAS: 4120-73-4
* PubChem: 497619734
* PDB-CCD: GCV[PDBj] GCW[PDBj]
